Operon: eptB
Organism: Escherichia coli K-12 MG1655
Source: RegulonDB 14.5
Location: 3708784-3710475, reverse strand
Promoter sequences: the transcription start is the capital letter

Genes in order:
1. eptB (b3546): phosphoethanolamine transferase EptB

Transcription units:
- eptB, from promoter eptBp (sigma70), start -106 from eptB, sequence tttgtgcttcatgcacactctttccccacactttttccctttgctgtggtctacttattcGcgcgtgtagattttacttat; repressed by MgrR, ArcZ. Weak evidence, PMID 23659637.
- eptB, from promoter eptBp2 (sigma24), start -106 from eptB, sequence tttgtgcttcatgcacactctttccccacactttttccctttgctgtggtctacttattcGcgcgtgtagattttacttat; repressed by ArcZ, MgrR. Weak evidence, PMID 23659637.
